Coenzyme A biosynthesis in Campylobacter curvus (strain 525.92)

Class: Cofactor biosynthesis

Sub-pathway: CoA from (R)-pantothenate
Step 4 of 5: Phosphopantetheine adenylyltransferase, gene coaD (Ccur92_09570), UniProt A7GYG9, EC 2.7.7.3
  (R)-4'-phosphopantetheine + ATP + H(+) = 3'-dephospho-CoA + diphosphate [RHEA:19801]
  Cofactors: Mg(2+)
  Location: Cytoplasm
  Evidence for the pathway: by sequence model
